Organism: Homo sapiens

Complexes listed under this subunit:
- [this subunit] x2 [PDB; PDB:1ags, PDB:2vct, PDB:2wju, PDB:4acs]

Subunit: GSTA2